Text mining of the figure suggests these Homo sapiens genes: CR1, CD55, CD46, CD59, C9

Caption: A) Multiple complement regulatory proteins are expressed on the outer surface of cells or circulate in plasma. Of the soluble inhibitors, C1 inhibitor (C1INH) and C4b binding protein (C4BP) inhibit the classical and lectin pathways. Map44 inhibits lectin pathway activation. The alternative pathway is inhibited by factor H, which can work in the fluid phase and can bind to the surface of cells. Other soluble complement regulators include carboxypeptidase-N (CPN), which inactivates C3a and C5a, and S-protein and clusterin, which prevent formation of C5b-9. Regulators expressed on the surface of cells include complement receptor-1 (CR1), CD46, and CD55. These regulators inactivate the C3- and C5-convertases by accelerating decay of the convertases (indicated with green) or by acting as cofactors for the factor I mediated cleavage of C3b and C4b (indicated with blue). CD59 prevents formation of C5b-9. Factor H, C4BP, CD55, CD46, and CR1 all contain multiple short consensus repeat domains, indicated with closed circles. B) Decay accelerators cause irreversible dissociation of C3b from Bb or C2b, halting activity of the convertase. C) Cofactors allow the cleavage of C3b into iC3b and C3b, and C4b is cleaved to form C4d and C4c. These fragments can no longer form convertases. D) CD59 binds to C5b-8 after it is formed on the cell surface and it also binds to C5b-8 in complex with a single C9. CD59 prevents the additional of more C9 proteins, however, thereby blocking C9 polymerization and formation of a pore in the cell membrane
Paper: Advances in complement research: from pathophysiology to precision medicine. Joshua M. Thurman, et al. Physiology (Bethesda). 2025 Dec 31;NA(NA). PMC12867563, F2
Pathway figure: Complement regulatory proteins
